S-adenosyl-L-methionine biosynthesis in Escherichia coli O127:H6 (strain E2348/69 / EPEC)

Class: Amino-acid biosynthesis

Sub-pathway: S-adenosyl-L-methionine from L-methionine
Step 1 of 1: S-adenosylmethionine synthase, gene metK (E2348C_3195), UniProt B7UHY9, EC 2.5.1.6
  L-methionine + ATP + H2O = S-adenosyl-L-methionine + phosphate + diphosphate [RHEA:21080]
  Cofactors: Mg(2+), K(+)
  Location: Cytoplasm
  Evidence for the pathway: by sequence model
